Regulon: SpyM50103 regulon
Species: Streptococcus pyogenes str. Manfredo
Database: Abasy Atlas

Targets (12):
- SpyM50105, putative signal peptidase
- hslO (SpyM50102), Hsp33-like chaperonin
- SpyM51698
- SpyM51825, UDP-glucose 6-dehydrogenase
- SpyM50107, sortase B
- SpyM51671, topology modulation protein
- SpyM50101, tRNA-dihydrouridine synthase
- SpyM50103, RofA transcriptional regulator
- SpyM50100, putative deoxyadenosine kinase protein
- SpyM50106a, putative surface-anchored protein
- SpyM50136, streptolysin O precursor (thiol-activated cytolysin)
- SpyM51686, immunogenic secreted protein
